# andexanet alfa
Type: peptide, approved drug

Targets:
1. apixaban (inhibitor, binding; pKd 9.2; human; PMID 23455714)
2. rivaroxaban (inhibitor, binding; pKd 8.8; human; PMID 23455714)